Organism: Homo sapiens
Category: Drug Action

Compounds and other labels in the diagram:
Moexipril

Pathway: Moexipril Drug Metabolism Action Pathway (PW144803)